Reaction: 1-deoxy-L-glycero-tetrulose 4-phosphate (MNXM1102295) + 3 H(+) (MNXM1) + formate (MNXM39) = alpha-D-ribofuranose 5-phosphate (MNXM1363910)
Mass and charge balanced.

The same reaction in each source database:
- ModelSEED: ribose-5-phosphate = Formate + H+ + 3-4-dihydroxy-2-butanone4-phosphate
- ModelSEED: alpha-D-Ribose 5-phosphate = Formate + H+ + 3-4-dihydroxy-2-butanone4-phosphate

Names: 3,4 Dihydroxy-2-butanone-4-phosphate synthase; RIBB; D-ribulose 5-phosphate formate-lyase; R_R5PFL

Source identifiers: ModelSEED rxn13905, ModelSEED rxn35475
MetaNetX MNXR188741
